Hydrogen sulfide biosynthesis in Rhizobium meliloti (strain 1021) (Ensifer meliloti) (Sinorhizobium meliloti)

Class: Sulfur metabolism

Sub-pathway: sulfite from sulfate
Member: Adenosine 5'-phosphosulfate reductase, gene cysH (R00944), UniProt P56891, EC 1.8.4.10
  [thioredoxin]-disulfide + sulfite + AMP + 2 H(+) = adenosine 5'-phosphosulfate + [thioredoxin]-dithiol [RHEA:21976] PMID:10464198
  Cofactors: [4Fe-4S] cluster
  Location: Cytoplasm
  Function: Catalyzes the formation of sulfite from adenosine 5'-phosphosulfate (APS) using thioredoxin as an electron donor.
  Evidence for the pathway: curator inference (PMID:10464198)
Step 1 of 3: Sulfate adenylyltransferase subunit 2, gene cysD (R00943), UniProt P56892, EC 2.7.7.4
  sulfate + ATP + H(+) = adenosine 5'-phosphosulfate + diphosphate [RHEA:18133]
Step 1 of 3: Sulfate adenylyltransferase subunit 1, gene cysN (R00942), UniProt P56893, EC 2.7.7.4
  sulfate + ATP + H(+) = adenosine 5'-phosphosulfate + diphosphate [RHEA:18133]
  Function: With CysD forms the ATP sulfurylase (ATPS) that catalyzes the adenylation of sulfate producing adenosine 5'-phosphosulfate (APS) and diphosphate, the first enzymatic step in sulfur assimilation pathway. APS synthesis involves the formation of a high-energy phosphoric-sulfuric acid anhydride bond driven by GTP hydrolysis by CysN coupled to ATP hydrolysis by CysD.
  Evidence for the pathway: by sequence model
